Pathway figure: Schematic comparison of O2 and prolyl 4-hydroxylase signaling in animals and protists
Paper: Role of the Skp1 prolyl-hydroxylation/glycosylation pathway in oxygen dependent submerged development of Dictyostelium. Yuechi Xu, et al. BMC Dev Biol. 2012;12:31-31. PMC3515798, F1
Candidate Homo sapiens genes, from OCR of the figure and alias matching: ARNT, ARNT2, SKP1, HIF3A, EPAS1, HIF1A, FBP1

Caption: Schematic comparison of O2 and prolyl 4-hydroxylase signaling in animals and protists. (A) The upper panel shows current thinking about how O2- and α-ketoglutarate (αKG)-dependent hydroxylation of 2 Pro residues of HIFα by PHD2 generates a degron recognized by E3VBCUb-ligase leading to its poly-ubiquitination and degradation in the 26S-proteasome, thereby interfering with its heterodimerization with HIFβ and induction of genes appropriate to response to low O2[,]. (B) The lower panel shows current thinking [] about how the protist ortholog PhyA leads to hydroxylation and multi-step glycosylation of Pro143 (in Dictyostelium). Hydroxylation of Skp1 does not generate a degron [], but it and glycosylation may affect interaction with F-box proteins (gray implies reduced activity; unpublished data) and consequently the poly-ubiquitination activity and proteasomal degradation of F-box proteins and/or substrates of the F-box proteins. Homology of elongin C of the E3VBCUb-ligase with Skp1 of the E3SCFUb-ligase is emphasized by the dotted purple line connecting their Ub-ligases.
